HrcA regulon
Carboxydothermus hydrogenoformans Z-2901, RegPrecise 3

Biological process: Heat shock response
Effector: Heat shock
Regulator family: HrcA
Regulator locus tag: CHY_0412
Regulog: HrcA - Thermoanaerobacterales
Regulator type: Transcription factor
Size: 7 genes in 2 operons
Method: comparative genomics reconstruction; positions are relative to the first gene's start codon

Regulated operons:
- groS-groL. Site: TTAGCACTCTATCGAAGTGAGTGCTAA at -67 (score 7.5). Genes: groS (CHY_0806): Heat shock protein 60 family co-chaperone GroES; groL (CHY_0807): Heat shock protein 60 family chaperone GroEL.
- hrcA-groL2-grpE-dnaK-dnaJ. Site: TTAGCACTCAACAAAAGAGAGTGCTAA at -46 (score 7.6). Genes: hrcA (CHY_0412): Heat shock response transcriptional regulator HrcA, HrcA family; groL2 (CHY_0413): Heat shock protein 60 family chaperone GroEL; grpE (CHY_0414): Heat shock protein GrpE; dnaK (CHY_0415): Chaperone protein DnaK; dnaJ (CHY_0416): Chaperone protein DnaJ.
